Reactions and enzymes of one metabolic pathway
1. ATP + (-)-jasmonate + L-Ile = AMP + diphosphate + jasmonoyl-L-Ile
   enzyme: jasmonoyl-L-amino acid ligase (EC 6.3.2.52) [Arabidopsis thaliana JAR1]
   note: natural substrates
   ids: MetaCyc RXN-10455,RXN-18359; BRENDA BS442289,BS443074
2. ATP + (-)-jasmonate + L-Leu = AMP + diphosphate + jasmonoyl-L-Leu
   enzyme:  (EC 6.3); jasmonoyl-L-amino acid ligase (EC 6.3.2.52) [Arabidopsis thaliana JAR1]
   note: There is evidence that this reaction takes place in vitro in Arabidopsis thaliana, and JA-Leu is a naturally occurring compound |CITS: [18247047][15258265]|.; natural substrates
   ids: MetaCyc RXN-10437,RXN-10459; BRENDA BS443076
3. ATP + (-)-jasmonate + L-Phe = AMP + diphosphate + jasmonoyl-L-Phe
   enzyme: jasmonoyl-L-amino acid ligase (EC 6.3.2.52) [Arabidopsis thaliana JAR1]
   note: There is evidence that this reaction takes place in vitro in Arabidopsis thaliana, and |FRAME: CPD-11235| is a naturally occurring compound |CITS: [18247047][15258265][19349968]|.; There is evidence that this reaction takes place in vitro in Arabidopsis thaliana, and JA-Phe is a naturally occurring compound |CITS: [18247047][15258265]|.; natural substrates
   ids: MetaCyc RXN-10438,RXN-10456; BRENDA BS443077
4. ATP + (-)-jasmonate + L-Val = AMP + diphosphate + jasmonoyl-L-Val
   enzyme:  (EC 6.3); jasmonoyl-L-amino acid ligase (EC 6.3.2.52) [Arabidopsis thaliana JAR1]
   note: There is evidence that this reaction takes place in vitro in Arabidopsis thaliana, and (-)-JA-L-Val is a naturally occurring compound |CITS: [18247047][15258265][19349968]|.; There is evidence that this reaction takes place in vitro in Arabidopsis thaliana, and JA-Val is a naturally occurring compound |CITS: [18247047][15258265]|.; natural substrates
   ids: MetaCyc RXN-10436,RXN-10457; BRENDA BS443078
5. jasmonate + 1-aminocyclopropane-1-carboxylate + ATP = jasmonoyl-1-aminocyclopropane-1 carboxylate + AMP + diphosphate + H+
   enzyme: jasmonoyl-L-amino acid ligase (EC 6.3.2.52) [Arabidopsis thaliana JAR1]
   note: |FRAME: Jasmonoyl-ACCs "Jasmonoyl-1-aminocyclopropane-1 carboxylate"| is a naturally occurring compound in |FRAME: TAX-3702|. However, this reaction has only been demonstrated in vitro |CITS:[15258265]|.; natural substrates
   ids: MetaCyc RXN-10439
Gene names in square brackets are Swiss-Prot proteins with that EC number.

Pathway: jasmonoyl-amino acid conjugates biosynthesis I (MetaCyc pathway; reactions matched in BKMS-react)